Caption: The potential mechanisms of RhoA-mediated MPPa-PDT resistance in OS. The mevalonate pathway activates RhoA, in turn leading to YAP activation and MPPa-PDT resistance in OS cells
Paper: RhoA enhances osteosarcoma resistance to MPPa-PDT via the Hippo/YAP signaling pathway. Fangbiao Zhan, et al. Cell Biosci. 2021;11:179. PMC8501741, F7
Pathway figure: RhoA enhances osteosarcoma resistance to MPPa-PDT via the Hippo/YAP signaling pathway
